RXFP1: pathway-derived functional interactions
Reactome functional interaction network. Organism: Homo sapiens.

RXFP1 is acted on by [catalysis, same complex, shared input] GNAS, GNB1, GNG2.
RXFP1 is acted on by [catalysis, shared input] ADORA2B.
RXFP1 is functionally linked, without direction, to [same complex, shared input] RLN2, RLN3.